# HsiC2 (hsiC2, PA1658)

Organism: Pseudomonas aeruginosa PAO1
Location: Cytoplasmic
General function: protein secretion by the type VI secretion system